MNXR180447: Valine-Pyruvate Aminotransferase

Reaction: L-valine + pyruvate = 3-methyl-2-oxobutanoate + alanine
Mass and charge balanced.
Compounds:
- L-valine (MNXM199; chebi:57762), C5H11NO2, charge 0, SMILES CC(C)[C@H]([NH3+])C(=O)[O-]
- pyruvate (MNXM23; chebi:15361), C3H3O3, charge -1, SMILES CC(=O)C(=O)[O-]
- 3-methyl-2-oxobutanoate (MNXM732866; chebi:11851), C5H7O3, charge -1, SMILES CC(C)C(=O)C(=O)[O-]
- alanine (MNXM733981; chebi:16449), C3H7NO2, charge 0, SMILES CC(N)C(=O)O
EC numbers: 2.6.1.66 (valine--pyruvate transaminase)

The same reaction in each source database:
- ModelSEED rxn33939 (Valine-Pyruvate Aminotransferase; JM_Cre_251): Pyruvate + Valine = 3-Methyl-2-oxobutanoate + Alanine
